# BBSome
Organism: Homo sapiens
Source: HGNC, mainclass

Members (8):
BBIP1, BBS1, BBS2, BBS4, BBS5, BBS7, BBS9, TTC8